MNXR118431: hydrogen dehydrogenase [NAD(P)(+)]

Reaction: H2 + NAD(P) = NAD(P)H
Not balanced or not checked.
Compounds:
- H2 (MNXM1108018; chebi:18276), H2, charge 0, SMILES [H][H]
- NAD(P) (MNXM137; metacycM:NAD-P-OR-NOP), C21H25N7O14P2*, charge -1, SMILES [*]O[C@@H]1[C@H](O)[C@@H](COP(=O)([O-])OP(=O)([O-])OC[C@H]2O[C@@H]([N+]3=CC=CC(C(N)=O)=C3)[C@H](O)[C@@H]2O)O[C@H]1N1C=NC2=C(N)N=CN=C21
- NAD(P)H (MNXM162231; metacycM:NADH-P-OR-NOP), C21H26N7O14P2*, charge -2, SMILES [*]O[C@@H]1[C@H](O)[C@@H](COP(=O)([O-])OP(=O)([O-])OC[C@H]2O[C@@H](N3C=CCC(C(N)=O)=C3)[C@H](O)[C@@H]2O)O[C@H]1N1C=NC2=C1N=CN=C2N
EC numbers: 1.12.1.5 (hydrogen dehydrogenase [NAD(P)(+)])

The same reaction in each source database:
- MetaCyc RXN-13947: H2 + NAD(P)+ <=> H+ + NAD(P)H
- ModelSEED rxn46546: H2 + NAD-P-OR-NOP = H+ + NADH-P-OR-NOP
